RIPK1 gain-of-function mutation
KEGG variant 8737v2, Homo sapiens
Type: Gain of function
Gene: RIPK1  receptor interacting serine/threonine kinase 1

Variations
* mutations; OmimVar: 603453

Networks
* TNF signaling (nt06516)
* Necroptosis (nt06527)

Diseases
* Autoinflammation with episodic fever and lymphadenopathy (H02620)

References
* van Loo G and Bertrand MJM. Death by TNF: a road to inflammation. Nat Rev Immunol 1-15 (2022) doi:10.1038/s41577-022-00792-3
* Webster JD and Vucic D. The Balance of TNF Mediated Pathways Regulates Inflammatory Cell Death Signaling in Healthy and Diseased Tissues. Front Cell Dev Biol 8:365 (2020) doi:10.3389/fcell.2020.00365
* Tao P et al. A dominant autoinflammatory disease caused by non-cleavable variants of RIPK1. Nature 577:109-114 (2020) doi:10.1038/s41586-019-1830-y
